Organism: Mus musculus
Source: PhosphoSitePlus regulatory sites

Modified sites with a known effect (1):
- S273 phosphorylation: VIRPRRRsSCVSLGE | function: enzymatic activity, induced | PMID 10454575

Protein: Pde3b (phosphodiesterase 3B, cGMP-inhibited)
Protein type: EC 3.1.4.17; Membrane protein, integral; Membrane protein, multi-pass; Nucleotide Metabolism - purine; Phosphodiesterase
UniProt: Q61409
